CXCL14 (Homo sapiens): relations recorded in Comparative Toxicogenomics Database
Gene-to-gene relations here were derived automatically, often by joining two papers through a shared chemical. They need not mean that one gene acts on the other.

CXCL14 has its expression controlled by MIR200A [PMID 33069761]; NOG [PMID 27188386]; PGR; TGFB1 [PMID 30165855].
CXCL14 is affected by 1,3-benzothiazole-2-thiol [PMID 31734321]; 1,4-phenylenediamine [PMID 31734321]; 1-chloro-2,4-dinitrobenzene [PMID 31734321]; 17beta-estradiol [PMID 17404688, 18191855, 19484750, 20660070, 30165855]; 2,3,7,8-tetrachlorodibenzodioxine [PMID 20959002, 22298810, 23152189, 26377647]; 2-(2-amino-3-methoxyphenyl)chromen-4-one [PMID 31734321]; 3-Nitrobenzanthrone [PMID 19879285]; 5-aza-2'-deoxycytidine [PMID 20562917]; Arsenic Trioxide [PMID 26705709]; Manganese [PMID 17175027]; N-Acetyl-S-(1,2-dichlorovinyl)-cysteine [PMID 16844155]; aflatoxin B1 [PMID 22100608]; all-trans-retinoic acid [PMID 21934132]; alpha-hexylcinnamaldehyde [PMID 31734321]; arsenite(3-) [PMID 23974009]; belinostat [PMID 26272509]; benzo[a]pyrene [PMID 27901495]; butanal [PMID 26079696]; cadmium atom [PMID 21120746]; calcitriol [PMID 16002434]; chloromethylisothiazolinone [PMID 31734321]; cinnamaldehyde [PMID 30806763]; cisplatin [PMID 27392435]; cobalt dichloride [PMID 31734321]; diallyl disulfide [PMID 36758788].
CXCL14 is affected by dimethyl sulfoxide [PMID 24834073]; dimethylarsinous acid [PMID 20886546]; dorsomorphin [PMID 27188386]; ethylene glycol dimethacrylate [PMID 31734321]; fonofos [PMID 22847954]; genistein [PMID 15256057]; gold molecular entity [PMID 34973136]; indometacin [PMID 24737281]; iron(2+) sulfate (anhydrous) [PMID 19428942]; lipopolysaccharide [PMID 19428942]; manganese(II) chloride [PMID 17175027]; mercury dibromide [PMID 26272509, 27188386]; methyl methacrylate [PMID 31734321]; methylarsonous acid [PMID 20886546]; methylisothiazolinone [PMID 30806763, 31629900, 31734321]; nickel dichloride [PMID 31734321]; panobinostat [PMID 26272509, 27188386]; paraquat [PMID 35182771]; parathion [PMID 22847954]; phenyl benzoate [PMID 31734321]; phenylmercury acetate [PMID 26272509, 27188386]; progesterone [PMID 17404688, 19690047, 19903701, 20660070]; propanal [PMID 26079696]; sodium arsenite [PMID 20886546, 29361514, 34032870]; sodium dodecyl sulfate [PMID 31734321].
CXCL14 is affected by terbufos [PMID 22847954]; trichostatin A [PMID 20562917, 24935251, 26272509, 26705709, 27188386]; valproic acid [PMID 23179753, 26272509, 27188386, 28001369, 29154799]; vorinostat [PMID 26272509, 27188386]; zinc dichloride [PMID 19428942]; zoledronic acid [PMID 24714768].